6-deoxy-5-ketofructose 1-phosphate (cpd15853) in ModelSEED biochemistry

formula C6H9O8P, charge -2, mass 240.0; SMILES CC(=O)[C@@H](O)[C@H](O)C(=O)COP(=O)([O-])[O-]; InChIKey XBUYIELOLLPBOC-PHDIDXHHSA-L

Synonyms: (3S,4S)-3,4-dihydroxy-1-(phosphonatooxy)hexane-2,5-dione; 1-Deoxy-D-threo-hexo-2,5-diulose 6-phosphate; 1-deoxy-6-O-phosphonato-D-threo-hexo-2,5-diulose; 1-deoxy-D-threo-hexo-2,5-diulose 6-phosphate; 6-deoxy-5-ketofructose-1-phosphate; DKFP

KEGG C16848; MetaCyc CPD-10791; ChEBI 58861; BiGG dkfp

Formed in:
- NADH + H+ + 4,5-diketo-6-deoxyfructose 1-phosphate <=> NAD + 6-deoxy-5-ketofructose 1-phosphate (rxn10494)
- 2-Oxopropanal + beta-D-Fructose 1,6-bisphosphate <=> Glyceraldehyde3-phosphate + 6-deoxy-5-ketofructose 1-phosphate (rxn20827, EC 2.2.1.-)
- 2-Oxopropanal + D-fructose-1-phosphate <=> D-Glyceraldehyde + 6-deoxy-5-ketofructose 1-phosphate (rxn23417, EC 2.2.1.-, 2.2.1.11)
- D-fructose-1,6-bisphosphate + 2-Oxopropanal <=> Glyceraldehyde3-phosphate + 6-deoxy-5-ketofructose 1-phosphate (rxn39985, EC 2.2.1.11)
Consumed in:
- NADH + H+ + 6-deoxy-5-ketofructose 1-phosphate <=> NAD + 6-deoxy-5-ketomannitol 1-phosphate (rxn10493)
- L-Aspartate4-semialdehyde + 6-deoxy-5-ketofructose 1-phosphate <=> Hydroxypyruvaldehyde phosphate + 2-Amino-3,7-dideoxy-D-threo-hept-6-ulosonic acid (rxn15748, EC 2.2.1.-, 2.2.1.10)